C8x-C8y:*-S1a:N4x+N5x-N4x+N5x
KEGG reaction class RC01971 (atom-type changes at the reaction centre, the different atoms and the matched atoms)

Substrate-product pairs
Ergothioneine / Hercynine

Reactions
Ergothioneine <=> Hercynine (R04878)
Hercynine + [Protein]-S-sulfanyl-L-cysteine <=> Ergothioneine + [Protein]-L-cysteine (R13641)

Pathways
Histidine metabolism (rn00340)

Orthologs
hercynine sulfurtransferase [EC:2.8.1.-] (K28982)
